URH1 (SGD:S000002808)
Organism: Saccharomyces cerevisiae S288C
Type: Gene Ontology causal activity model

Annotated activities:
- URH1 acts in uridine catabolic process [mutant phenotype: PMID 23670538]
- URH1 acts in pyrimidine-containing compound salvage [mutant phenotype: PMID 11872485]
- URH1 acts in pyrimidine nucleoside catabolic process [direct assay: PMID 11872485]
- URH1 acts in NAD+ biosynthetic process via the salvage pathway [genetic interaction: PMID 19001417]
- URH1 acts in nicotinate nucleotide salvage [genetic interaction: PMID 17482543]
- URH1 acts in cytidine catabolic process [mutant phenotype: PMID 23670538]
- URH1 has nicotinamide riboside hydrolase activity [direct assay: PMID 19001417]
- URH1 has nicotinic acid riboside hydrolase activity [direct assay: PMID 19001417]
- URH1 has ribosylpyrimidine nucleosidase activity [direct assay: PMID 12111094]
- URH1 has uridine nucleosidase activity [direct assay: PMID 19001417]
Other statements:
- URH1 (located in cytoplasm) [high throughput direct assay: PMID 14562095]
- URH1 (located in nucleus) [high throughput direct assay: PMID 14562095]